Somatostatin Derivative (smsDX) Targets Cellular Metabolism in Prostate Cancer Cells after Androgen Deprivation Therapy
Somatostatin Derivative (smsDX) Targets Cellular Metabolism in Prostate Cancer Cells after Androgen Deprivation Therapy. Lei Yan, et al. PLoS One. 2013;8(2):e55790. PMC3567093, F6

Enzymes and metabolites that are part of glycosis, fatty acide synthesis and the TCA cycle are shown. G6PD, Glucose-6-phosphate 1-dehydrogenase. ENO1, Alpha enolase. PPP, pentose phosphate pathway. ACAT2, Acetyl-CoA acetyltransferase. ACAMD, Acyl-CoA dehydrogenase. IDH2, Isocitrate dehydrogenase [NADP]. MDHM, Malate dehydrogenase. GLUD1, Glutamate dehydrogenase1. α-KG, α-Ketoglutarate. This simplified diagram is based on the KEGG pathway database (http://www.genome.jp/kegg/pathway.html). The enzymes in circle were identified by 2-DE MS in this current study.

Candidate Homo sapiens genes, from OCR of the figure and alias matching: GLUD1, IDH1, IDH2, G6PD, ACAT2, ENO1
Candidate Mus musculus genes, from OCR of the figure and alias matching: Glud1, Idh1, Idh2, Acat2, Eno1
